Organism: Staphylococcus aureus (strain MSSA476)

Sub-pathway: L-tryptophan from chorismate
Step 2 of 5: Anthranilate phosphoribosyltransferase, gene trpD (SAS1309), UniProt Q6G9J0, EC 2.4.2.18
  N-(5-phospho-beta-D-ribosyl)anthranilate + diphosphate = 5-phospho-alpha-D-ribose 1-diphosphate + anthranilate [RHEA:11768]
  Cofactors: Mg(2+)
  Function: Catalyzes the transfer of the phosphoribosyl group of 5-phosphorylribose-1-pyrophosphate (PRPP) to anthranilate to yield N-(5'-phosphoribosyl)-anthranilate (PRA).
  Evidence for the pathway: by sequence model
Step 3 of 5: N-(5'-phosphoribosyl)anthranilate isomerase, gene trpF (SAS1311), UniProt Q6G9I8, EC 5.3.1.24
  N-(5-phospho-beta-D-ribosyl)anthranilate = 1-(2-carboxyphenylamino)-1-deoxy-D-ribulose 5-phosphate [RHEA:21540]
  Evidence for the pathway: by sequence model
Step 4 of 5: Indole-3-glycerol phosphate synthase, gene trpC (SAS1310), UniProt Q6G9I9, EC 4.1.1.48
  1-(2-carboxyphenylamino)-1-deoxy-D-ribulose 5-phosphate + H(+) = (1S,2R)-1-C-(indol-3-yl)glycerol 3-phosphate + CO2 + H2O [RHEA:23476]
  Evidence for the pathway: by sequence model
Step 5 of 5: Tryptophan synthase alpha chain, gene trpA (SAS1313), UniProt Q6G9I6, EC 4.2.1.20
  (1S,2R)-1-C-(indol-3-yl)glycerol 3-phosphate + L-serine = D-glyceraldehyde 3-phosphate + L-tryptophan + H2O [RHEA:10532]
  Evidence for the pathway: by sequence model
Step 5 of 5: Tryptophan synthase beta chain, gene trpB (SAS1312), UniProt Q6G9I7, EC 4.2.1.20
  (1S,2R)-1-C-(indol-3-yl)glycerol 3-phosphate + L-serine = D-glyceraldehyde 3-phosphate + L-tryptophan + H2O [RHEA:10532]
  Cofactors: pyridoxal 5'-phosphate
  Evidence for the pathway: by sequence model

Pathway: L-tryptophan biosynthesis (amino-acid biosynthesis) in Staphylococcus aureus (strain MSSA476).
